Bilirubin
Leucoraja erinaceus, Comparative Toxicogenomics Database, MeSH D001663

Bilirubin results in increased activity of protein:
- NR1H5 (PMID 17567710)
